Relations of Homo sapiens TMEM92 in Comparative Toxicogenomics Database, through Pathway Commons
This database curates links between chemicals and genes. Its gene-to-gene pairs are inferred by rule, often only because both genes are linked to the same chemical, so the cited papers may not show a direct effect.

TMEM92 has its expression controlled by TGFB1 [PMID 30165855].
TMEM92 has its state changed by CXCL8 [PMID 25435355, 28238931]; HSPA1A [PMID 25435355, 31730894].
TMEM92 is affected by 17beta-estradiol [PMID 23019147, 30165855]; 2,2',5,5'-tetrachlorobiphenyl [PMID 36804509]; BKM120 [PMID 36139627]; Licochalcone B [PMID 33647349]; N(alpha)-methyl-L-tryptophan [PMID 31054353]; aflatoxin B1 [PMID 30157460]; all-trans-retinoic acid [PMID 33167477]; benzo[a]pyrene [PMID 21871943, 25435355]; benzo[e]pyrene [PMID 30157460]; bis(2-ethylhexyl) phthalate [PMID 31163220]; bortezomib [PMID 20977926]; cisplatin [PMID 27392435]; copper(II) sulfate [PMID 19549813]; entinostat [PMID 27188386]; methapyrilene [PMID 30157460]; propanal [PMID 26079696]; silicon dioxide [PMID 25895662]; sotorasib [PMID 36139627]; trametinib [PMID 36139627]; tris(2-butoxyethyl) phosphate [PMID 29024780]; valproic acid [PMID 23179753, 23527032, 24935251, 28001369, 29154799].